Complex: ERMES complex
Organism: Saccharomyces cerevisiae S288C
Complex Portal accession: CPX-3196
Also called: ER-mitochondria encounter structure; MMM1 complex; Mdm10/Mdm12/Mmm1 complex; mitochore

The ERMES complex serves as a physical connection between the endoplasmic reticulum (ER) and the mitochondrion. The complex, or simply the physical connection provided by the complex, may facilitate transfer of lipids, calcium ions, or other metabolites between the organelles. Mitochondrial nucleoids are located near ERMES, and the complex is required for accurate segregation of the mitochondrial genome. Mutations is any of the complex subunit genes confer aberrant mitochondrial morphology and inheritance.

Properties: The stoichiometry of the complex is not known, but it exists in the cell in one to five foci, each containing many units of the complex. These foci are often found next to mitochondrial DNA nucleoids. MDM12, MDM34, and MMM1 contain SMP (synaptotagmin-like, mitochondrial and lipid-binding protein) domains, which are suggested to be involved in lipid binding. GEM1 is a member of the Miro family of rho-like GTPases and regulates its size.

Gene Ontology: ERMES complex (GO:0032865); mitochondrion-endoplasmic reticulum membrane tethering (GO:1990456); protein binding, bridging (GO:0030674); phospholipid homeostasis (GO:0055091); mitochondrion organization (GO:0007005); outer mitochondrial membrane protein complex (GO:0098799)

Components:
1. MDM10 (Mitochondrial distribution and morphology protein 10, UniProt P18409)
2. GEM1 (Mitochondrial Rho GTPase 1, UniProt P39722)
3. MMM1 (Maintenance of mitochondrial morphology protein 1, UniProt P41800)
4. MDM34 (Mitochondrial distribution and morphology protein 34, UniProt P53083)
5. MDM12 (Mitochondrial distribution and morphology protein 12, UniProt Q92328)

Evidence: biological system reconstruction evidence based on inference from background scientific knowledge used in manual assertion (ECO:0005547)
References: PMID 19556461, PMID 22435828, PMID 23682313, PMID 21945531, PMID 21825164, PMID 22409400